Pathway figure: ABSCISIC ACID-DEFICIENT4 Has an Essential Function in Both cis-Violaxanthin and cis-Neoxanthin Synthesis
Paper: ABSCISIC ACID-DEFICIENT4 Has an Essential Function in Both cis-Violaxanthin and cis-Neoxanthin Synthesis. François Perreau, et al. Plant Physiol. 2020 Nov;184(3):1303-1316. PMC7608147, F1

Caption: The ABA biosynthesis pathway from zeaxanthin to xanthoxin. Synthesis of trans-violaxanthin (t-viola) is catalyzed by zeaxanthin epoxidase (ZEP). The formation of cis-isomers of c-viola and c-neo is thought to require two enzymes, NSY to produce trans-neoxanthin (t-neo) and an isomerase for trans-to-cis conversion of both neoxanthin and violaxanthin. Cleavage of cis-xanthophylls is catalyzed by a family of NCEDs and produces xanthoxin, the 15-carbon precursor of ABA.
